Curated chemical-gene interactions, Comparative Toxicogenomics Database
Organism: Mus musculus

The compound affects the expression of mRNA:
- Cyp4a14 (PMID 16161764)

Interactions in context:
- the compound inhibits the reaction [Nicotine results in decreased expression of BCL2 mRNA] (PMID 30896085)
- the compound inhibits the reaction [Nicotine results in increased expression of CASP3 mRNA] (PMID 30896085)
- the compound inhibits the reaction [Nicotine results in decreased activity of CAT protein] (PMID 30896085)
- the compound inhibits the reaction [phenylhydrazine affects the expression of CCND1 mRNA] (PMID 35099105)
- the compound inhibits the reaction [phenylhydrazine results in decreased expression of MYC mRNA] (PMID 35099105)
- the compound inhibits the reaction [Nicotine results in decreased expression of PCNA protein] (PMID 30896085)
- the compound inhibits the reaction [Nicotine results in increased expression of TRP53 mRNA] (PMID 30896085)

Effects on cell and tissue processes:
- the compound inhibits the reaction [Nicotine results in increased apoptotic process], in Testis, Germ Cells (PMID 30896085)
- the compound inhibits the reaction [phenylhydrazine results in decreased blastocyst formation], in Blastocyst (PMID 35099105)
- the compound inhibits the reaction [phenylhydrazine results in decreased cell redox homeostasis], in Testis (PMID 35099105)
- the compound inhibits the reaction [[phenylhydrazine results in decreased cell redox homeostasis] which results in decreased abundance of Antioxidants], in Testis (PMID 35099105)
- the compound results in increased cell redox homeostasis, in Testis (PMID 35099105)
- [the compound results in increased cell redox homeostasis] which results in increased abundance of Antioxidants, in Testis (PMID 35099105)
- the compound inhibits the reaction [phenylhydrazine results in decreased embryonic cleavage], in Cleavage Stage, Ovum (PMID 35099105)
- the compound inhibits the reaction [phenylhydrazine results in decreased embryonic cleavage], in Morula (PMID 35099105)
- the compound inhibits the reaction [phenylhydrazine results in decreased fertilization], in Zygote (PMID 35099105)
- the compound inhibits the reaction [phenylhydrazine results in decreased germ cell development], in Seminiferous Tubules, Spermatogonia (PMID 35099105)
- the compound inhibits the reaction [Nicotine results in decreased Leydig cell differentiation], in Seminiferous Tubules (PMID 30896085)
- the compound inhibits the reaction [Nicotine results in increased lipid catabolic process], in Testis (PMID 30896085)
- the compound inhibits the reaction [Nicotine results in decreased meiotic cell cycle], in Testis (PMID 30896085)
- the compound inhibits the reaction [phenylhydrazine results in increased negative regulation of flagellated sperm motility], in Spermatozoa (PMID 35099105)
- the compound inhibits the reaction [phenylhydrazine results in increased negative regulation of morphogenesis of an epithelium], in Seminiferous Epithelium (PMID 35099105)
- the compound inhibits the reaction [phenylhydrazine results in increased negative regulation of multicellular organism growth], in Body Regions (PMID 35099105)
- the compound inhibits the reaction [phenylhydrazine results in increased negative regulation of organ growth], in Testis (PMID 35099105)
- the compound inhibits the reaction [phenylhydrazine results in increased negative regulation of testosterone secretion], in Serum (PMID 35099105)
- the compound inhibits the reaction [phenylhydrazine results in increased positive regulation of DNA catabolic process], in Spermatozoa (PMID 35099105)
- the compound results in increased positive regulation of testosterone secretion, in Serum (PMID 35099105)
- the compound inhibits the reaction [phenylhydrazine results in increased RNA catabolic process], in Seminiferous Tubules (PMID 35099105)
- the compound inhibits the reaction [phenylhydrazine results in decreased seminiferous tubule development], in Seminiferous Tubules (PMID 35099105)
- the compound inhibits the reaction [Nicotine results in decreased spermatid development], in Seminiferous Tubules (PMID 30896085)
- the compound inhibits the reaction [phenylhydrazine results in decreased spermatogenesis], in Seminiferous Tubules (PMID 35099105)
- the compound inhibits the reaction [phenylhydrazine results in decreased sperm DNA condensation], in Seminiferous Tubules, Spermatids (PMID 35099105)
- the compound inhibits the reaction [Nicotine results in decreased testosterone biosynthetic process], in Serum (PMID 30896085)

Compound: royal jelly (MeSH C058787)
